Curated chemical-gene interactions, Comparative Toxicogenomics Database (part 1 of 2)
Organism: Homo sapiens

The compound results in decreased phosphorylation of protein:
- AKT1, CHUK, IKBKB, MAPK1, MAPK3 (PMID 24161432)

The compound results in decreased expression of protein:
- BCL2, CASP8, CDC25C, CDK1 (PMID 24161432)

The compound results in increased cleavage of protein:
- CASP3, CASP9, PARP1 (PMID 24161432)

The compound results in increased expression of protein:
- CCNE1 (PMID 24161432)

The compound results in decreased activity of protein:
- GPER1 (PMID 27071941)

The compound affects the localization of protein:
- MAP1LC3B (PMID 24161432)

Interactions in context:
- the compound inhibits the reaction [bisphenol A results in increased expression of AGT mRNA] (PMID 30677511)
- [the compound co-treated with 2-(4-morpholinyl)-8-phenyl-4H-1-benzopyran-4-one] inhibits the reaction [2,2',4,4'-tetrabromodiphenyl ether results in increased phosphorylation of AKT1 protein] (PMID 25784559)
- the compound inhibits the reaction [2,2',4,4'-tetrabromodiphenyl ether results in increased phosphorylation of AKT1 protein] (PMID 25784559)
- the compound inhibits the reaction [bisphenol AF results in increased phosphorylation of AKT1 protein] (PMID 30590302)
- the compound inhibits the reaction [Estradiol results in increased phosphorylation of AKT1 protein] (PMID 28882636, 30641053)
- the compound inhibits the reaction [tetrachlorodian results in increased phosphorylation of AKT1 protein] (PMID 33582643)
- [Fulvestrant co-treated with the compound] inhibits the reaction [Estradiol results in increased phosphorylation of AKT1 protein] (PMID 28882636)
- the compound inhibits the reaction [1-(4-(6-bromobenzo(1,3)dioxol-5-yl)-3a,4,5,9b-tetrahydro-3H-cyclopenta(c)quinolin-8-yl)ethanone results in decreased expression of AVP mRNA] (PMID 26200092)
- the compound inhibits the reaction [Raloxifene Hydrochloride results in decreased expression of AVP mRNA] (PMID 26200092)
- the compound inhibits the reaction [Selective Estrogen Receptor Modulators results in decreased expression of AVP mRNA] (PMID 26200092)
- the compound inhibits the reaction [Estradiol promotes the reaction [CAPN1 protein results in increased cleavage of and results in increased activity of CAPN1 protein]] (PMID 24440569)
- the compound inhibits the reaction [Fulvestrant promotes the reaction [CAPN1 protein results in increased cleavage of and results in increased activity of CAPN1 protein]] (PMID 24440569)
- the compound inhibits the reaction [bisphenol AF results in increased expression of CCND1 protein] (PMID 30590302)
- the compound inhibits the reaction [tetrachlorodian results in increased expression of CCND1 mRNA] (PMID 36190352)
- the compound inhibits the reaction [tetrachlorodian results in increased expression of CCND1 protein] (PMID 33582643)
- the compound inhibits the reaction [bisphenol A inhibits the reaction [Doxorubicin results in increased expression of CLU mRNA]] (PMID 26320837)
- the compound inhibits the reaction [bisphenol A results in decreased expression of CXCL8 protein] (PMID 28736254)
- the compound inhibits the reaction [1-(4-(6-bromobenzo(1,3)dioxol-5-yl)-3a,4,5,9b-tetrahydro-3H-cyclopenta(c)quinolin-8-yl)ethanone results in increased phosphorylation of EGFR protein] (PMID 31468104)
- the compound inhibits the reaction [[Cadmium Chloride results in increased abundance of Cadmium] which results in increased phosphorylation of EGFR protein] (PMID 31468104)
- the compound inhibits the reaction [Estradiol results in increased phosphorylation of EGFR protein] (PMID 31468104)
- the compound inhibits the reaction [tetrachlorodian results in increased expression of EGFR mRNA] (PMID 36190352)
- the compound inhibits the reaction [tetrachlorodian results in increased expression of ELK1 mRNA] (PMID 36190352)
- the compound inhibits the reaction [4,4'-bisphenol F results in increased expression of ESR1 protein] (PMID 30195206)
- the compound inhibits the reaction [bis(4-oxyphenyl)sulfide results in increased expression of ESR1 protein] (PMID 27880919)
- the compound inhibits the reaction [tetrachlorodian results in increased expression of FKBP1A mRNA] (PMID 36190352)
- the compound inhibits the reaction [tetrachlorodian results in increased expression of FOS mRNA] (PMID 36190352)
- the compound inhibits the reaction [tetrachlorodian results in increased expression of FOS protein] (PMID 33582643)
- the compound inhibits the reaction [puerarin inhibits the reaction [1-Methyl-4-phenylpyridinium results in decreased expression of GDNF protein]] (PMID 27796870)
- the compound inhibits the reaction [bisphenol A results in increased expression of GOLPH3 protein] (PMID 38828452)
- the compound inhibits the reaction [1-(4-(6-bromobenzo(1,3)dioxol-5-yl)-3a,4,5,9b-tetrahydro-3H-cyclopenta(c)quinolin-8-yl)ethanone results in increased expression of GPER1 mRNA] (PMID 25969534)
- the compound inhibits the reaction [4,4'-bisphenol F results in increased expression of GPER1 protein] (PMID 30195206)
- the compound inhibits the reaction [bis(4-oxyphenyl)sulfide results in increased expression of GPER1 protein] (PMID 27880919)
- the compound inhibits the reaction [Dehydroepiandrosterone results in increased expression of GPER1 mRNA] (PMID 25969534)
- the compound inhibits the reaction [Estradiol analog binds to GPER1 protein] (PMID 29790728)
- the compound inhibits the reaction [Estradiol results in increased expression of GPER1 protein] (PMID 28882636)
- the compound inhibits the reaction [Fulvestrant results in increased expression of GPER1 mRNA] (PMID 25969534)
- the compound inhibits the reaction [tetrachlorodian results in increased expression of GPER1 mRNA] (PMID 36190352)
- [Fulvestrant co-treated with the compound] inhibits the reaction [bisphenol A results in increased expression of GPER1 mRNA] (PMID 28882636)
- [Fulvestrant co-treated with the compound] inhibits the reaction [Estradiol results in increased expression of GPER1 mRNA] (PMID 28882636)
- [Fulvestrant co-treated with the compound] inhibits the reaction [Estradiol results in increased expression of GPER1 protein] (PMID 28882636)
- the compound inhibits the reaction [bisphenol A results in increased expression of HIF1A protein] (PMID 28964603)
- the compound inhibits the reaction [bisphenol A results in increased expression of IL6 mRNA] (PMID 28466560)
- Chloroquine promotes the reaction [the compound affects the localization of MAP1LC3B protein] (PMID 24161432)
- the compound inhibits the reaction [1-(4-(6-bromobenzo(1,3)dioxol-5-yl)-3a,4,5,9b-tetrahydro-3H-cyclopenta(c)quinolin-8-yl)ethanone promotes the reaction [Cadmium Chloride results in increased phosphorylation of and results in increased activity of MAPK1 protein]] (PMID 27071941)
- the compound inhibits the reaction [1-(4-(6-bromobenzo(1,3)dioxol-5-yl)-3a,4,5,9b-tetrahydro-3H-cyclopenta(c)quinolin-8-yl)ethanone promotes the reaction [Estradiol results in increased phosphorylation of and results in increased activity of MAPK1 protein]] (PMID 27071941)
- the compound inhibits the reaction [1-(4-(6-bromobenzo(1,3)dioxol-5-yl)-3a,4,5,9b-tetrahydro-3H-cyclopenta(c)quinolin-8-yl)ethanone promotes the reaction [sodium arsenite results in increased phosphorylation of and results in increased activity of MAPK1 protein]] (PMID 27071941)
- the compound inhibits the reaction [1-(4-(6-bromobenzo(1,3)dioxol-5-yl)-3a,4,5,9b-tetrahydro-3H-cyclopenta(c)quinolin-8-yl)ethanone results in increased phosphorylation of MAPK1 protein] (PMID 31468104, 32670863)
- the compound inhibits the reaction [bis(4-oxyphenyl)sulfide results in increased phosphorylation of MAPK1 protein] (PMID 27880919)
- the compound inhibits the reaction [bisphenol AF results in increased phosphorylation of MAPK1 protein] (PMID 30590302)
- the compound inhibits the reaction [bisphenol A results in increased phosphorylation of MAPK1 protein] (PMID 25312822, 28736254, 29192164)
- the compound inhibits the reaction [[Cadmium Chloride results in increased abundance of Cadmium] which results in increased phosphorylation of MAPK1 protein] (PMID 31468104)
- the compound inhibits the reaction [Cadmium Chloride results in increased phosphorylation of and results in increased activity of MAPK1 protein] (PMID 27071941)
- the compound inhibits the reaction [Cadmium Chloride results in increased phosphorylation of MAPK1 protein] (PMID 25744307)
- the compound inhibits the reaction [Estradiol results in increased phosphorylation of and results in increased activity of MAPK1 protein] (PMID 27071941)
- the compound inhibits the reaction [Estradiol results in increased phosphorylation of MAPK1 protein] (PMID 31468104)
- the compound inhibits the reaction [Raloxifene Hydrochloride results in increased phosphorylation of MAPK1 protein] (PMID 26200092)
- the compound inhibits the reaction [Selective Estrogen Receptor Modulators results in increased phosphorylation of MAPK1 protein] (PMID 26200092)
- the compound inhibits the reaction [sodium arsenite results in increased phosphorylation of and results in increased activity of MAPK1 protein] (PMID 27071941)
- the compound inhibits the reaction [tetrachlorodian results in increased expression of MAPK1 mRNA] (PMID 36190352)
- the compound inhibits the reaction [tetrachlorodian results in increased phosphorylation of MAPK1 protein] (PMID 33582643)
- the compound inhibits the reaction [1-(4-(6-bromobenzo(1,3)dioxol-5-yl)-3a,4,5,9b-tetrahydro-3H-cyclopenta(c)quinolin-8-yl)ethanone promotes the reaction [Cadmium Chloride results in increased phosphorylation of and results in increased activity of MAPK3 protein]] (PMID 27071941)
- the compound inhibits the reaction [1-(4-(6-bromobenzo(1,3)dioxol-5-yl)-3a,4,5,9b-tetrahydro-3H-cyclopenta(c)quinolin-8-yl)ethanone promotes the reaction [Estradiol results in increased phosphorylation of and results in increased activity of MAPK3 protein]] (PMID 27071941)
- the compound inhibits the reaction [1-(4-(6-bromobenzo(1,3)dioxol-5-yl)-3a,4,5,9b-tetrahydro-3H-cyclopenta(c)quinolin-8-yl)ethanone promotes the reaction [sodium arsenite results in increased phosphorylation of and results in increased activity of MAPK3 protein]] (PMID 27071941)
- the compound inhibits the reaction [1-(4-(6-bromobenzo(1,3)dioxol-5-yl)-3a,4,5,9b-tetrahydro-3H-cyclopenta(c)quinolin-8-yl)ethanone results in increased phosphorylation of MAPK3 protein] (PMID 31468104, 32670863)
- the compound inhibits the reaction [bis(4-oxyphenyl)sulfide results in increased phosphorylation of MAPK3 protein] (PMID 27880919)
- the compound inhibits the reaction [bisphenol AF results in increased phosphorylation of MAPK3 protein] (PMID 30590302)
- the compound inhibits the reaction [bisphenol A results in increased phosphorylation of MAPK3 protein] (PMID 25312822, 28736254, 29192164)
- the compound inhibits the reaction [[Cadmium Chloride results in increased abundance of Cadmium] which results in increased phosphorylation of MAPK3 protein] (PMID 31468104)
- the compound inhibits the reaction [Cadmium Chloride results in increased phosphorylation of and results in increased activity of MAPK3 protein] (PMID 27071941)
- the compound inhibits the reaction [Cadmium Chloride results in increased phosphorylation of MAPK3 protein] (PMID 25744307)
- the compound inhibits the reaction [Estradiol results in increased phosphorylation of and results in increased activity of MAPK3 protein] (PMID 27071941)
- the compound inhibits the reaction [Estradiol results in increased phosphorylation of MAPK3 protein] (PMID 31468104)
- the compound inhibits the reaction [Raloxifene Hydrochloride results in increased phosphorylation of MAPK3 protein] (PMID 26200092)
- the compound inhibits the reaction [Selective Estrogen Receptor Modulators results in increased phosphorylation of MAPK3 protein] (PMID 26200092)
- the compound inhibits the reaction [sodium arsenite results in increased phosphorylation of and results in increased activity of MAPK3 protein] (PMID 27071941)
- the compound inhibits the reaction [tetrachlorodian results in increased expression of MAPK3 mRNA] (PMID 36190352)
- the compound inhibits the reaction [tetrachlorodian results in increased phosphorylation of MAPK3 protein] (PMID 33582643)
- the compound inhibits the reaction [tetrachlorodian results in increased expression of MAPK6 mRNA] (PMID 36190352)
- the compound inhibits the reaction [tetrachlorodian results in increased expression of MAPK8 mRNA] (PMID 36190352)
- the compound inhibits the reaction [[Estradiol co-treated with TNF protein] results in increased expression of MCP1 mRNA] (PMID 36142876)
- the compound inhibits the reaction [[Estradiol co-treated with TNF protein] results in increased expression of MCP1 protein] (PMID 36142876)
- the compound inhibits the reaction [1-(4-(6-bromobenzo(1,3)dioxol-5-yl)-3a,4,5,9b-tetrahydro-3H-cyclopenta(c)quinolin-8-yl)ethanone results in increased expression of MIR21 mRNA] (PMID 25969534)
- the compound inhibits the reaction [bisphenol A results in increased expression of MIR21 mRNA] (PMID 37610061)
- the compound inhibits the reaction [Dehydroepiandrosterone results in increased expression of MIR21 mRNA] (PMID 25969534)
- the compound inhibits the reaction [Fulvestrant results in increased expression of MIR21 mRNA] (PMID 25969534)
- the compound inhibits the reaction [1-(4-(6-bromobenzo(1,3)dioxol-5-yl)-3a,4,5,9b-tetrahydro-3H-cyclopenta(c)quinolin-8-yl)ethanone results in increased activity of MMP2 protein] (PMID 31468104)
- the compound inhibits the reaction [bisphenol A results in increased expression of MMP2 protein] (PMID 25312822)
- the compound inhibits the reaction [[Cadmium Chloride results in increased abundance of Cadmium] which results in increased activity of MMP2 protein] (PMID 31468104)
- the compound inhibits the reaction [Estradiol results in increased activity of MMP2 protein] (PMID 31468104)
- the compound inhibits the reaction [1-(4-(6-bromobenzo(1,3)dioxol-5-yl)-3a,4,5,9b-tetrahydro-3H-cyclopenta(c)quinolin-8-yl)ethanone results in increased activity of MMP9 protein] (PMID 31468104)
- the compound inhibits the reaction [2,2',4,4'-tetrabromodiphenyl ether results in increased expression of MMP9 protein] (PMID 25784559)
- the compound inhibits the reaction [bisphenol A results in increased expression of MMP9 protein] (PMID 25312822)
- the compound inhibits the reaction [[Cadmium Chloride results in increased abundance of Cadmium] which results in increased activity of MMP9 protein] (PMID 31468104)
- the compound inhibits the reaction [[Estradiol co-treated with TNF protein] results in increased expression of MMP9 mRNA] (PMID 36142876)
- the compound inhibits the reaction [Estradiol results in increased activity of MMP9 protein] (PMID 31468104)
- [the compound co-treated with 1-(4-(6-bromobenzo(1,3)dioxol-5-yl)-3a,4,5,9b-tetrahydro-3H-cyclopenta(c)quinolin-8-yl)ethanone] inhibits the reaction [Estradiol results in increased phosphorylation of MTOR protein] (PMID 28882636)
- [the compound co-treated with 1-(4-(6-bromobenzo(1,3)dioxol-5-yl)-3a,4,5,9b-tetrahydro-3H-cyclopenta(c)quinolin-8-yl)ethanone] results in increased phosphorylation of MTOR protein (PMID 28882636)
- the compound inhibits the reaction [Estradiol results in increased phosphorylation of MTOR protein] (PMID 28882636)
- the compound inhibits the reaction [bisphenol AF results in increased expression of MYC protein] (PMID 30590302)
- the compound inhibits the reaction [tetrachlorodian results in increased expression of MYC mRNA] (PMID 36190352)
- the compound inhibits the reaction [tetrachlorodian results in increased expression of MYC protein] (PMID 33582643)
- the compound results in decreased phosphorylation of and results in decreased degradation of NFKBIA protein (PMID 24161432)
- the compound inhibits the reaction [tetrachlorodian results in increased expression of PDZK1 mRNA] (PMID 36190352)
- the compound inhibits the reaction [tetrachlorodian results in decreased expression of PTEN mRNA] (PMID 36190352)
- the compound inhibits the reaction [Diethylstilbestrol results in increased expression of RACK1 protein] (PMID 32328699)
- the compound inhibits the reaction [Estradiol results in increased phosphorylation of RPS6 protein] (PMID 30641053)
- the compound inhibits the reaction [1-(4-(6-bromobenzo(1,3)dioxol-5-yl)-3a,4,5,9b-tetrahydro-3H-cyclopenta(c)quinolin-8-yl)ethanone results in increased phosphorylation of SRC protein] (PMID 31468104)
- the compound inhibits the reaction [[Cadmium Chloride results in increased abundance of Cadmium] which results in increased phosphorylation of SRC protein] (PMID 31468104)
- the compound inhibits the reaction [Dehydroepiandrosterone results in increased phosphorylation of SRC protein] (PMID 25969534)
- the compound inhibits the reaction [Estradiol results in increased phosphorylation of SRC protein] (PMID 31468104)
- the compound inhibits the reaction [sodium arsenite results in increased phosphorylation of SRC protein] (PMID 32197950)
- the compound inhibits the reaction [tetrachlorodian results in increased expression of SRF mRNA] (PMID 36190352)
- the compound inhibits the reaction [bisphenol A results in decreased activity of TERT protein] (PMID 29192164)
- the compound inhibits the reaction [tetrachlorodian results in increased expression of TFF1 mRNA] (PMID 36190352)

Compound: 4-(6-bromo-1,3-benzodioxol-5-yl)-3a,4,5,9b-3H-cyclopenta(c)quinoline (MeSH C568862)
